S-propargyl-cysteine attenuates inflammatory response in rheumatoid arthritis by modulating the Nrf2-ARE signaling pathway
S-propargyl-cysteine attenuates inflammatory response in rheumatoid arthritis by modulating the Nrf2-ARE signaling pathway. Wei-Jun Wu, et al. Redox Biol. 2016 Dec;10:157-167. PMC5066299, F35

Possible Homo sapiens genes, matched automatically to the figure's text: IL1B, KEAP1, TF, MMP9, ICAM1
Possible Mus musculus genes, matched automatically to the figure's text: hs, Keap1, Nfe2l2, Mmp9
